A biochemical reaction

[Equation]
CTP + H2O <=> CDP + Orthophosphate

[Compounds]
  H2O (C00001, H2O)
  Orthophosphate (C00009, H3PO4)
  CTP (C00063, C9H16N3O14P3)
  CDP (C00112, C9H15N3O11P2)

[Substrate-product pairs]
  CTP / CDP (RC00002)

[Pathways]
  Pyrimidine metabolism (map00240)
  Metabolic pathways (map01100)
  Nucleotide metabolism (map01232)

The reaction described above: CTP phosphohydrolase
KEGG reaction R00569

[Enzymes]
  apyrase (EC 3.6.1.5)

[Orthologs]
  apyrase (ENTPD1_3_8, CD39, K01510): human ENTPD8, ENTPD1, ENTPD3; Arabidopsis AT1G14230, AT1G14240, AT1G14250, AT2G02970
  apyrase (APY, K14641): Arabidopsis APY1, APY2
  Golgi apyrase (YND1, K14642): budding yeast YND1

[Cross-references]
  RHEA: 29390
